precolibactin 16a (cpd46206) in ModelSEED biochemistry

formula C37H41N9O6S2, charge 0, mass 772.915; SMILES C[C@H]1CCC(C2=C(CC(=O)NCC(=O)c3csc([C@@H](N)C(=O)c4csc(CNC(=O)CC5=C(C6=N[C@@H](C)CC6)C(=O)NC56CC6)n4)n3)C3(CC3)NC2=O)=N1; InChIKey JWSSANKUQQCBBA-UWGAKSRVSA-N

MetaCyc CPD-22721

Formed in:
- precolibactin 1491 => 2 H2O + 2 H+ + precolibactin 16a + 2 N-myristoyl-D-asparagine (rxn58627)
- unstable precolibactin intermediate => 4 H2O + 2 H+ + precolibactin 16a (rxn60134)
Consumed in:
- Acceptor + precolibactin 16a <=> H+ + Donor-H2 + precolibactin 16b (rxn57398)